CTSA substrate
KEGG drug group DG03001

Class
* Transporter substrate

Members
* D10835  Emtricitabine and tenofovir alafenamide  <JP/US>
* D10755  Elvitegravir, cobicistat, emtricitabine and tenofovir alafenamide  <JP/US>
* D10836  Emtricitabine, rilpivirine and tenofovir alafenamide  <JP/US>
* D11382  Darunavir, cobicistat, emtricitabine and tenofovir alafenamide  <JP/US>
